LPHN1: innate immunity interactions
Curated in InnateDB. Organism: Homo sapiens.

LPHN1 interacts with ELAVL1 (physical association; LPHN1 rna). anti bait coimmunoprecipitation, epithelial cell, cervical cancer cell line, PMID 19322201